# Methacholine Drug Metabolism Action Pathway (PW145750)

Organism: Homo sapiens
Category: Drug Action

## Compounds and other labels in the diagram
Methacholine